EC 4.1.1.15: glutamate decarboxylase (BRENDA) (part 5 of 9)
Reaction: L-glutamate = 4-aminobutanoate + CO2

Wang, L.; Liu, M.; Lv, Y.G.; Zhang, H. Purification of calmodulin from rice bran and activation of glutamate decarboxylase by Ca2+/calmodulin (2010), J. Sci. Food Agric., 90, 669-675.
Organisms: Oryza sativa
Substrates and products: L-glutamate -> 4-aminobutanoate + CO2
Cofactors: pyridoxal 5'-phosphate
Metals and ions: Ca2+ (at a separate concentration of Ca2+ and calmodulin of 0.2 mM and 150 nM, the rice bran GAD is significantly enhanced 3fold)
Activators (+): Calmodulin (at a separate concentration of Ca2+ and calmodulin of 0.2 mM and 150 nM, the rice bran GAD is significantly enhanced 3fold. Addition of exogenous EGTA or TFP efficiently inhibited the stimulatory effect of Ca2+/CaM complex)
Specific activity: 0.009 µmol/min/mg (crude extract, in 50 mM PBS buffer, pH 5.6, at 40°C); 7.666 µmol/min/mg (after 851.7fold purification, in 50 mM PBS buffer, pH 5.6, at 40°C)
pH optimum: 5.6
pH stability: 7 (the GAD activity determined at pH 7.0 in the absence of Ca2+/calmodulin is about 70% of the maximal activity at 5.6)
Purification: ammonium sulfate precipitation, DEAE-Sepharose column chromatography, and Superdex 200 gel filtration
Names used: GAD

Richardson, G.; Ding, H.; Rocheleau, T.; Mayhew, G.; Reddy, E.; Han, Q.; Christensen, B.M.; Li, J. An examination of aspartate decarboxylase and glutamate decarboxylase activity in mosquitoes (2009), Mol. Biol. Rep., 37, 3199-3205.
Organisms: Anopheles gambiae
Substrates and products: L-glutamate -> 4-aminobutanoate + CO2; no activity with L-aspartate
Cofactors: pyridoxal 5'-phosphate
KM: 2.2 mM for L-glutamate (in 0.2 M phosphate buffer (pH 7.0) containing 0.1 mM pyridoxal 5'-phosphate, at 25°C)
Source tissue: larva
Subunits: homodimer (gel filtration)
Molecular weight: 110000 Da (gel filtration)
Purification: Mono-Q column chromatography, hydroxylapatite column chromatography, and gel filtration
Names used: GDC

Lee, J.H.; Kim, Y.J.; Jeong, D.Y.; Sathiyaraj, G.; Pulla, R.K.; Shim, J.S.; In, J.G.; Yang, D.C. Isolation and characterization of a glutamate decarboxylase (GAD) gene and their differential expression in response to abiotic stresses from Panax ginseng C. A. Meyer (2009), Mol. Biol. Rep., 37, 3455-3463.
Organisms: Panax ginseng
Substrates and products: L-glutamate -> 4-aminobutanoate + CO2
Cofactors: pyridoxal 5'-phosphate
Expression: up-regulated (when ginseng seedlings are exposed to chilling stresses at 4°C, the GAD mRNA level is slightly induced at 1 h and 4 h, with 2.81 and 2.74fold higher than the control plants, the expression level then rapidly peaks at 8 h with 5.94fold induction. Heat stress (37°C) causes a rapid induction of GAD to 3.05fold at 1 h post-treatment. Anoxia stress triggers the response of GAD at early stage. A significant induction (6.94fold) of gene is observed at 1 h post treatment.)
Source tissue: bud; leaf; rhizome; root; seedling; stem (highest expression)
Names used: GAD

Yamamoto, N.; Soghomonian, J.J. Metabotropic glutamate mGluR5 receptor blockade opposes abnormal involuntary movements and the increases in glutamic acid decarboxylase mRNA levels induced by l-DOPA in striatal neurons of 6-hydroxydopamine-lesioned rats (2009), Neuroscience, 163, 1171-1180.
Organisms: Rattus norvegicus
Substrates and products: L-glutamate -> 4-aminobutanoate + CO2
Expression: up-regulated (subchronic L-DOPA administration (6 mg/kg) is paralleled by a significant increase in mRNA levels of the two isoforms of glutamic acid decarboxylase (GAD67 and GAD65), 1 mg/kg 2-methyl-6-(phenylethynyl)-pyridine completely reverses the effects of L-DOPA on GAD67 and GAD65 and reduces the increases in mRNA levels)
Source tissue: striatal neuron; striatonigral neuron
Names used: GAD65; GAD67; Glutamic acid decarboxylase

Sivertsen, T.; Nygaard, A.K.; Mathisen, G.; Fonnum, F. Effects of 4-methylimidazole on cerebral glutamate decarboxylase activity and specific GABA receptor binding in mice (2009), Toxicol. Mech. Methods, 19, 214-218.
Organisms: Mus musculus, Mus musculus B6D2
Natural substrates and products: L-glutamate -> 4-aminobutanoate + CO2 [Mus musculus, Mus musculus B6D2]
Inhibitors (-): 1-Methylimidazole (about 85% residual activity at 5 mM, about 77% residual activity at 10 mM, about 65% residual activity at 20 mM) [Mus musculus]; 4-methylimidazole (about 75% residual activity at 5 mM, about 70% residual activity at 10 mM, about 58% residual activity at 20 mM) [Mus musculus]
Source tissue: brain [Mus musculus]
Names used: GAD [Mus musculus]

Yao, W.; Wu, X.; Zhu, J.; Sun, B.; Miller, C. System establishment of ATPS for one-step purification of glutamate decarboxylase from E. coli after cell disruption (2011), Appl. Biochem. Biotechnol., 164, 1339-1349.
Organisms: Escherichia coli
Substrates and products: L-glutamate -> 4-aminobutanoate + CO2
Cofactors: pyridoxal 5'-phosphate
Purification: in polyethylene glycol (PEG) and sodium sulfate aqueous two-phase system. The optimum system obtained for GAD purification is composed of PEG 4000, tie line length of 63.5%, a volume ratio of 2.31, a loading sample concentration of 0.4 g/ml, which produces a GAD recovery of 90% with the purification fold of 73. The purification fold declines from 71.73 to 23.27 with the addition of 1 mM NaCl
Names used: GAD

Begley, M.; Cotter, P.D.; Hill, C.; Ross, R.P. Glutamate decarboxylase-mediated nisin resistance in Listeria monocytogenes (2010), Appl. Environ. Microbiol., 76, 6541-6546.
Organisms: Lactococcus lactis subsp. lactis, Lactococcus lactis subsp. lactis IL1403, Listeria monocytogenes, Listeria monocytogenes LO28, no activity in Lactococcus lactis subsp. cremoris
Substrates and products: L-glutamate -> 4-aminobutanoate + CO2 [Lactococcus lactis subsp. lactis, Listeria monocytogenes, Lactococcus lactis subsp. lactis IL1403, Listeria monocytogenes LO28]
Cofactors: pyridoxal 5'-phosphate [Lactococcus lactis subsp. lactis, Listeria monocytogenes]
Function: malfunction (survival of the gadB mutant after 60 min in the presence of 0.045 mg/ml nisin powder is approximately 5fold less than that of the parental strain) [Lactococcus lactis subsp. lactis]; malfunction (the DELTAgadD1 mutant is impaired in its ability to tolerate exposure to both sublethal and lethal levels of the lantibiotic nisin) [Listeria monocytogenes]; physiological function (possession of the gadD1 gene correlates with a higher degree of tolerance to nisin) [Lactococcus lactis subsp. lactis, Listeria monocytogenes]
Application: food industry (the specific inhibition of GAD activity or a reduction in the levels of free glutamate may prevent the growth of otherwise resistant GAD+ bacteria in foods where low pH and/or nisin is used as a preservative) [Lactococcus lactis subsp. lactis, Listeria monocytogenes]
Names used: GAD [Lactococcus lactis subsp. lactis, Listeria monocytogenes]

Xu, H.; Liao, P.; Xiao, J.; Zhang, Q.; Dong, Y.; Kai, G. Molecular cloning and characterization of glutamate decarboxylase cDNA from the giant-embryo Oryza sativa (2010), Arch. Biol. Sci., 62, 873-879.
Organisms: Oryza sativa
Protein: cultivar Shangshi Jing 315
Substrates and products: L-glutamate -> 4-aminobutanoate + CO2
Cofactors: Calmodulin
Source tissue: embryo
Molecular weight: 56100 Da (calculated from amino acid sequence)
pI: 5.7 (calculated from amino acid sequence)
Names used: GAD3

Shi, F.; Li, Y. Synthesis of gamma-aminobutyric acid by expressing Lactobacillus brevis-derived glutamate decarboxylase in the Corynebacterium glutamicum strain ATCC 13032 (2011), Biotechnol. Lett., 33, 2469-2474.
Organisms: Levilactobacillus brevis, Levilactobacillus brevis Lb85
Substrates and products: L-glutamate -> 4-aminobutanoate + CO2 [Levilactobacillus brevis, Levilactobacillus brevis Lb85]
Cofactors: pyridoxal 5'-phosphate [Levilactobacillus brevis]
Cloning: expressed in Corynebacterium glutamicum strain ATCC 13032 [Levilactobacillus brevis]
Names used: GAD [Levilactobacillus brevis]

Yu, K.; Hu, S.; Huang, J.; Mei, L. A high-throughput colorimetric assay to measure the activity of glutamate decarboxylase (2011), Enzyme Microb. Technol., 49, 272-276.
Organisms: Levilactobacillus brevis, Levilactobacillus brevis CGMCC
Substrates and products: L-glutamate => 4-aminobutanoate + CO2 [Levilactobacillus brevis, Levilactobacillus brevis CGMCC]
Cofactors: pyridoxal 5'-phosphate [Levilactobacillus brevis]
KM: 1.9 mM for L-glutamate (recombinant enzyme, in acetate buffer (20 mM, pH 4.8), at 40°C) [Levilactobacillus brevis]
Cloning: expressed in Escherichia coli BL21(DE3) cells [Levilactobacillus brevis]
Names used: GAD [Levilactobacillus brevis]

Kook, M.; Seo, M.; Cheigh, C.; Lee, S.; Pyun, Y.; Park, H. Enhancement of gamma-amminobutyric acid production by Lactobacillus sakei B2-16 expressing glutamate decarboxylase from Lactobacillus plantarum ATCC 14917 (2010), J. Korean Soc. Appl. Biol. Chem., 53, 816-820.
Organisms: Lactiplantibacillus plantarum, Lactiplantibacillus plantarum ATCC 14917
Substrates and products: L-glutamate -> 4-aminobutanoate + CO2 [Lactiplantibacillus plantarum, Lactiplantibacillus plantarum ATCC 14917]
Cofactors: pyridoxal 5'-phosphate [Lactiplantibacillus plantarum]
Subunits: x * 53000, SDS-PAGE [Lactiplantibacillus plantarum]
Molecular weight: 53000 Da (x * 53000, SDS-PAGE) [Lactiplantibacillus plantarum]
Cloning: expressed in Lactobacillus sakei strain B2-16 [Lactiplantibacillus plantarum]
Names used: GAD [Lactiplantibacillus plantarum]

Raghuraman, G.; Prabhakar, N.R.; Kumar, G.K. Post-translational modification of glutamic acid decarboxylase 67 by intermittent hypoxia: evidence for the involvement of dopamine D1 receptor signaling (2010), J. Neurochem., 115, 1568-1578.
Organisms: Rattus norvegicus
Substrates and products: L-glutamate -> 4-aminobutanoate + CO2
Cofactors: pyridoxal 5'-phosphate
Expression: exposure of cell cultures to intermittent hypoxia decreases GAD67 activity. intermittent hypoxia-evoked decrease in GAD67 activity is caused by increased cAMP - protein kinase A - dependent phosphorylation of GAD67, but not as a result of changes in either GAD67 mRNA or protein expression
Localisation: cytosol (more than 90% of GAD activity occurs in the cytosolic fraction. Isoform GAD67 is exclusively expressed in the cytosolic fraction); membrane (isoform GAD65 is localized to the membrane fraction)
Source tissue: PC-12 cell
Subunits: x * 67000, SDS-PAGE
Molecular weight: 67000 Da (x * 67000, SDS-PAGE)
Names used: GAD67; glutamic acid decarboxylase 67

Zhuang, Y.; Ren, G.; He, C.; Li, X.; Meng, Q.; Zhu, C.; Wang, R.; Zhang, J. Cloning and characterization of a maize cDNA encoding glutamate decarboxylase (2010), Plant Mol. Biol. Rep., 28, 620-626.
Organisms: Zea mays
Protein: inbred line DH4866
Substrates and products: L-glutamate => 4-aminobutanoate + CO2
Cofactors: Calmodulin; pyridoxal 5'-phosphate
Function: physiological function (GAD1 plays an important role in responses to abiotic factors and hormone treatments)
Expression: up-regulated (GAD1 gene is upregulated and GAD activity is increased in the leaves and roots after treatment with 0.1 mM ABA, 0.1 mM methyl jasmonate, 0.8% (w/v) NaCl, 20% (w/v) polyethylene glycol, or cold stress)
Source tissue: corn ear (the enzyme is most abundantly expressed in the corn ears); leaf; root; stem; tassel
Subunits: x * 56200, calculated from amino acid sequence; x * 61000, His-tagged enzyme, SDS-PAGE
Molecular weight: 56200 Da (x * 56200, calculated from amino acid sequence); 61000 Da (x * 61000, His-tagged enzyme, SDS-PAGE)
pH optimum: 5.8
pI: 5.4 (calculated from amino acid sequence)
Cloning: expressed in Escherichia coli BL21(DE3) cells
Purification: His binding resin column chromatography
Names used: GAD1

Molina-Rueda, J.J.; Pascual, M.B.; Canovas, F.M.; Gallardo, F. Characterization and developmental expression of a glutamate decarboxylase from maritime pine (2010), Planta, 232, 1471-1483.
Organisms: Pinus pinaster
Protein: A0EJ89
Substrates and products: L-glutamate -> 4-aminobutanoate + CO2
Cofactors: Calmodulin (GAD can be regulated in vivo by Ca2+/calmodulin atpH 5.8. The addition of bovine calmodulin and Ca2+ to the reaction mix causes an activation of GAD activity of 32%); pyridoxal 5'-phosphate
Metals and ions: Ca2+ (the addition of Ca2+ to the reaction mix causes an activation of GAD activity of 32%)
Function: physiological function (GAD plays a role in hypocotyl and stem development in pine)
Expression: up-regulated (GAD expression is induced in response to the production of compression wood and GAD increases during day 14 and 82 after germination in the hypocotyl)
Source tissue: cotyledon; embryo; hypocotyl; root (highest expression)
Subunits: x * 56000, SDS-PAGE; x * 57200, calculated from amino acid sequence
Molecular weight: 56000 Da (x * 56000, SDS-PAGE); 57200 Da (x * 57200, calculated from amino acid sequence)
pH optimum: 5.8
pI: 5.7 (calculated from amino acid sequence)
Cloning: expressed in Escherichia coli BL21-codonPlus-(DE3)-RIL cells
Purification: Ni-NTA column chromatography
Names used: GAD

Wang, Q.; Xin, Y.; Zhang, F.; Feng, Z.; Fu, J.; Luo, L.; Yin, Z. Enhanced ?-aminobutyric acid-forming activity of recombinant glutamate decarboxylase (gadA) from Escherichia coli (2011), World J. Microbiol. Biotechnol., 27, 693-700.
Organisms: Escherichia coli
Substrates and products: L-glutamate -> 4-aminobutanoate + CO2
Cofactors: pyridoxal 5'-phosphate
Metals and ions: Ca2+ (maximum (174%) activity in the presence of 0.6 mM Ca2+); Mn2+ (the optimal concentration (7.5 mM) of Mn2+ can also improve the activity of recombinant enzyme (164%), but the co-effect of Ca2+ and Mn2+ exhibits antagonism effect when added simultaneously)
pH optimum: 3.8
Stability: by entrapping Escherichia coli glutamate decarboxylase into sodium alginate and carrageenan gel beads, the activity of immobilized GAD remains 85% during the initial five batches and the activity still remains 50% at the tenth batch
Cloning: expressed in Escherichia coli BL21(DE3) cells
Names used: GAD

Fan, E.; Huang, J.; Hu, S.; Mei, L.; Yu, K. Cloning, sequencing and expression of a glutamate decarboxylase gene from the GABA-producing strain Lactobacillus brevis CGMCC 1306 (2011), Ann. Microbiol., 62, 689-698.
Organisms: Levilactobacillus brevis, Levilactobacillus brevis CGMCC 1306
Protein: gad (D6PXK5) (gene gad) [Levilactobacillus brevis, Levilactobacillus brevis CGMCC 1306]
Natural substrates and products: L-glutamate -> 4-aminobutanoate + CO2 [Levilactobacillus brevis, Levilactobacillus brevis CGMCC 1306]
Cofactors: pyridoxal 5'-phosphate (binding of pyridoxal 5'-phosphate as well as to the active site residues Thr215 and Asp246 that promote decarboxylation) [Levilactobacillus brevis]
Function: binding of pyridoxal 5'-phosphate as well as to the active site residues Thr215 and Asp246 that promote decarboxylation [Levilactobacillus brevis]
Subunits: x * 53000, recombinant enzyme, SDS-PAGE [Levilactobacillus brevis]
Molecular weight: 53000 Da (x * 53000, recombinant enzyme, SDS-PAGE) [Levilactobacillus brevis]
pH optimum: 4.8 [Levilactobacillus brevis]
pH range: 3-6 (activity range, profile overview) [Levilactobacillus brevis]
Temperature optimum: 48 °C [Levilactobacillus brevis]
Temperature range: 15-65 °C (activity range, profile overview) [Levilactobacillus brevis]
Cloning: gene gad, DNA and amino acid sequence determination and analysis, sequence comparisons, expression in Escherichia coli strains BL21 and JM109 [Levilactobacillus brevis]
Names used: GAD [Levilactobacillus brevis]

Karatzas, K.A.; Suur, L.; OByrne, C.P. Characterization of the intracellular glutamate decarboxylase system: analysis of its function, transcription, and role in the acid resistance of various strains of Listeria monocytogenes (2012), Appl. Environ. Microbiol., 78, 3571-3579.
Organisms: Listeria monocytogenes, Listeria monocytogenes LO28
Protein: genes gadD1, gadD2, and gadD3 encode glutamate decarboxylases [Listeria monocytogenes, Listeria monocytogenes LO28]
Natural substrates and products: L-glutamate -> 4-aminobutanoate + CO2 [Listeria monocytogenes, Listeria monocytogenes LO28]
Inhibitors (-): under acidic conditions, glutamate/4-aminobutanoate antiport is impaired in minimal media but not in rich ones [Listeria monocytogenes]
Function: physiological function (the glutamate decarboxylase system is important for the acid resistance of Listeria monocytogenes. Cells accumulate intracellular 4-aminobutanoate as a standard response against acid in any medium. The GADi system is activated at milder pH values of pH 4.5 to pH 5.0 than theGADe system, pH 4.0 to pH 4.5, suggesting that GADi is the more responsive of the two and the first line of defense against acid. Model for the function of the GAD system under severe acid conditions below pH 4.5) [Listeria monocytogenes]
Localisation: extracellular (extracellular GAD system, GADe) [Listeria monocytogenes]; intracellular (intracellular GAD system, GADi) [Listeria monocytogenes]
Cloning: genes gadD1, gadD2, and gadD3 encode glutamate decarboxylases, the genes are organized in three separate genetic loci, gadD1T1, gadT2D2, and gadD3, with the two genes gadT1 and gadT2 encoding for antiporters. Strain-to-strain differences in gad gene transcription, real-time RT-PCR determination of gad gene transcription in response to pH value, overview [Listeria monocytogenes]
Names used: GAD [Listeria monocytogenes]; Glt decarboxylase [Listeria monocytogenes]

Seo, M.J.; Nam, Y.D.; Lee, S.Y.; Park, S.L.; Yi, S.H.; Lim, S.I. Expression and characterization of a glutamate decarboxylase from Lactobacillus brevis 877G producing gamma-aminobutyric acid (2013), Biosci. Biotechnol. Biochem., 77, 853-856.
Organisms: Levilactobacillus brevis, Levilactobacillus brevis 877G
Protein: gad (K4HXK6) (isolated from traditional Korean fermented food kimchi, gene gad) [Levilactobacillus brevis, Levilactobacillus brevis 877G]
Natural substrates and products: L-glutamate -> 4-aminobutanoate + CO2 [Levilactobacillus brevis, Levilactobacillus brevis 877G]
Cofactors: pyridoxal 5'-phosphate (residue K279 is essential for cofactor binding) [Levilactobacillus brevis]
Metals and ions: CaCl2 (potent activation) [Levilactobacillus brevis]; no effect on activity by NaCl, MgCl2, and MnCl2 [Levilactobacillus brevis]
Inhibitors (-): AgNO3 [Levilactobacillus brevis]; CuCl2 [Levilactobacillus brevis]; KI [Levilactobacillus brevis]; Na2SO4 [Levilactobacillus brevis]; ZnCl2 [Levilactobacillus brevis]
KM: 3.6 mM for L-glutamate (pH 5.2, 45°C, recombinant enzyme) [Levilactobacillus brevis]
kcat: 0.286 s-1 for L-glutamate (pH 5.2, 45°C, recombinant enzyme) [Levilactobacillus brevis]
Function: residues T215 and D246 are involved in catalysis [Levilactobacillus brevis]
Source tissue: strain 877G, isolated from traditional Korean fermented food kimchi, shows very high gamma-aminobutanoate production [Levilactobacillus brevis]
Subunits: x * 53522, sequence calculation, x * 50000, recombinant His-tagged enzyme, SDS-PAGE [Levilactobacillus brevis]
Molecular weight: 50000 Da (x * 53522, sequence calculation, x * 50000, recombinant His-tagged enzyme, SDS-PAGE) [Levilactobacillus brevis]; 53522 Da (x * 53522, sequence calculation, x * 50000, recombinant His-tagged enzyme, SDS-PAGE) [Levilactobacillus brevis]
pH optimum: 5.2 (recombinant enzyme) [Levilactobacillus brevis]
Temperature optimum: 45 °C (recombinant enzyme) [Levilactobacillus brevis]
pI: 5.4 (sequence calculation) [Levilactobacillus brevis]
Cloning: gene gad, DNA and amino acid sequence determination and analysis, expression of His-tagged enzyme in Escherichia coli strain BL21(DE3) [Levilactobacillus brevis]
Purification: recombinant His-tagged enzyme from Escherichia coli strain BL21(DE3) by nickel affinity chromatography [Levilactobacillus brevis]
Names used: LbGAD [Levilactobacillus brevis]

Yu, K.; Lin, L.; Hu, S.; Huang, J.; Mei, L. C-terminal truncation of glutamate decarboxylase from Lactobacillus brevis CGMCC 1306 extends its activity toward near-neutral pH (2012), Enzyme Microb. Technol., 50, 263-269.
Organisms: Levilactobacillus brevis, Levilactobacillus brevis CGMCC 1306, deletion the C-terminal residues of GAD to generate a mutant, designated as GADDELTAC, which exhibits extended activity toward near-neutral pH compared to the wild-type. The microenvironment of the mutant active site is changed, the substrate entrance of the mutant is probably enlarged, homology modeling, overview. The enzyme deletion mutant GADDELTAC exhibits 4.8fold higher activity at pH 6.0 compared to the wild-type enzyme
Natural substrates and products: L-glutamate -> 4-aminobutanoate + CO2 [Levilactobacillus brevis, Levilactobacillus brevis CGMCC 1306]
Cofactors: pyridoxal 5'-phosphate (the pyridine ring of pyridoxal 5'-phosphate is sandwiched between residues Ala248 and Gln166. Residues Lys279 and His278 are required for the binding of cofactor pyridoxal 5'-phosphate to form a Schiff base as in many other pyridoxal 5'-phosphate-dependent enzymes) [Levilactobacillus brevis]
KM: Michaelis-Menten kinetics [Levilactobacillus brevis]
Function: important role of C-terminal region in the pH-dependent regulation of enzyme activity. Enzyme molecular homology modeling [Levilactobacillus brevis]
Variants: more [deletion the C-terminal residues of GAD to generate a mutant, designated as GADDELTAC, which exhibits extended activity toward near-neutral pH compared to the wild-type. The microenvironment of the mutant active site is changed, the substrate entrance of the mutant is probably enlarged, homology modeling, overview. The enzyme deletion mutant GADDELTAC exhibits 4.8fold higher activity at pH 6.0 compared to the wild-type enzyme]; Levilactobacillus brevis []
Subunits: monomer (1 * 57000, about, sequence calculation) [Levilactobacillus brevis]
Molecular weight: 57000 Da (1 * 57000, about, sequence calculation) [Levilactobacillus brevis]; 57200 Da (gel filtration, recombinant enzyme) [Levilactobacillus brevis]
pH optimum: 4.8 (wild-type and C-terminal deletion mutant enzymes) [Levilactobacillus brevis]
pH range: the deletion mutant GADDELTAC is more active above pH 5.6. At pH 6.0, the mutant enzyme still retains 12% of its maximum activity while the wild-type enzyme almost loses all its activity. The enzyme deletion mutant GADDELTAC exhibits 4.8fold higher activity at pH 6.0 compared to the wild-type enzyme [Levilactobacillus brevis]
Cloning: gene gad, expression of His-tagged wild-type and mutant enzymes in Escherichia coli strain BL21(DE3) [Levilactobacillus brevis]
Purification: recombinant His-tagged wild-type and mutant enzymes from Escherichia coli strain BL21(DE3) by nickel affinity chromatograpyh [Levilactobacillus brevis]
Application: synthesis (glutamate decarboxylase from Lactobacillus brevis is a very promising candidate for biosynthesis of gamma-aminobutanoate and various other bulk chemicals that can be derived from it. The enzyme mutant with deletion the C-terminal residues can be be useful in a bioreactor for continuous production of gamma-aminobutanoate) [Levilactobacillus brevis]
Names used: GAD [Levilactobacillus brevis]

Takahashi, C.; Shirakawa, J.; Tsuchidate, T.; Okai, N.; Hatada, K.; Nakayama, H.; Tateno, T.; Ogino, C.; Kondo, A. Robust production of gamma-amino butyric acid using recombinant Corynebacterium glutamicum expressing glutamate decarboxylase from Escherichia coli (2012), Enzyme Microb. Technol., 51, 171-176.
Organisms: Corynebacterium glutamicum, Corynebacterium glutamicum GAD
Protein: gene gadB [Corynebacterium glutamicum, Corynebacterium glutamicum GAD]
Natural substrates and products: L-glutamate -> 4-aminobutanoate + CO2 [Corynebacterium glutamicum, Corynebacterium glutamicum GAD]
Cofactors: pyridoxal 5'-phosphate [Corynebacterium glutamicum]
Source tissue: optimization of enzyme and 4-aminobutanoate production by recombinant enzyme heterologously expressed in Escherichia coli strain W3110, glucose medium without the addition of glutamate, addition of 0.1 mM pyridoxal 5'-phosphate enhances the production of 4-aminobutanoate, whereas Tween 40 is unnecessary for the fermentation productivity, different cultivation methods, overview [Corynebacterium glutamicum]
Cloning: gene gadB, expression in Escherichia coli strain W3110 in glucose medium without the addition of glutamate. Addition of 0.1 mM pyridoxal 5'-phosphate enhances the production of 4-aminobutanoate, whereas Tween 40 is unnecessary for the fermentation productivity, different cultivation methods, overview [Corynebacterium glutamicum]
Application: synthesis (the organism is used for production of 4-aminobutanoate, the enzyme is heterologously expressed in Escherichia coli, method optimization, overview) [Corynebacterium glutamicum]
Names used: GadB [Corynebacterium glutamicum]

Shi, F.; Xie, Y.; Jiang, J.; Wang, N.; Li, Y.; Wang, X. Directed evolution and mutagenesis of glutamate decarboxylase from Lactobacillus brevis Lb85 to broaden the range of its activity toward a near-neutral pH (2014), Enzyme Microb. Technol., 61-62, 35-43.
Organisms: Levilactobacillus brevis, Levilactobacillus brevis Lb85
Protein: gene gadB1 [Levilactobacillus brevis, Levilactobacillus brevis Lb85]
Natural substrates and products: L-glutamate -> 4-aminobutanoate + CO2 [Levilactobacillus brevis, Levilactobacillus brevis Lb85]
Substrates and products: L-glutamate -> 4-aminobutanoate + CO2 (consumption of one H+) [Levilactobacillus brevis, Levilactobacillus brevis Lb85]
Variants: E312S (site-directed mutagenesis) [Levilactobacillus brevis]; directed evolution of GadB1 using site-specific mutagenesis, mutant screening [Levilactobacillus brevis]; T17I/D294G/E312S/Q346H (site-directed mutagenesis) [Levilactobacillus brevis]; T17I/D294G/Q346H (site-directed mutagenesis, the mutant has increased catalytic efficiency, showing 13.1 and 43.2fold of wild-type GadB1 activity at pH 4.6 and pH 6.0, respectively) [Levilactobacillus brevis]
pH optimum: 4-5 [Levilactobacillus brevis]
pH range: the enzyme significantly loses activity at near-neutral pH [Levilactobacillus brevis]
Cloning: gene gadB1, expression of wild-type and mutant enzymes in Corynebacterium glutamicum strain ATCC 13032 leads to increased 4-aminobutanoate levels in the transgenic bacterium [Levilactobacillus brevis]
Names used: GADB1 [Levilactobacillus brevis]

Yang, R.; Yin, Y.; Guo, Q.; Gu, Z. Purification, properties and cDNA cloning of glutamate decarboxylase in germinated faba bean (Vicia faba L.) (2013), Food Chem., 138, 1945-1951.
Organisms: Vicia faba
Protein: M1GCP8 (cv. Qidou 2)
Natural substrates and products: L-glutamate -> 4-aminobutanoate + CO2
Metals and ions: Ca2+ (activates at 0.2 mM, slight inhibition above 1 mM)
Inhibitors (-): 2-mercaptoethanol; Aminoxyacetate; Ba2+; Ca2+ (activates at 0.2 mM, slight inhibition above 1 mM); Cu2+ (strong inhibition at 3 mM); EGTA; Fe3+; L-cysteine; Mg2+; Na2EDTA
KM: 2.63 mM for L-glutamate (pH 6.0, 40°C, recombinant enzyme)
Specific activity: 21.44 µmol/min/mg (purified native enzyme, pH 6.0, 40°C)
Subunits: x * 57740, sequence calculation, x * 58000, SDS-PAGE
Molecular weight: 57740 Da (x * 57740, sequence calculation, x * 58000, SDS-PAGE); 58000 Da (x * 57740, sequence calculation, x * 58000, SDS-PAGE)
pH optimum: 6 (recombinant enzyme)
pH range: 3-9 (activity range, profile overview)
Temperature optimum: 40 °C (recombinant enzyme)
Temperature range: 20-60 °C (activity range, profile overview, inactivation above)
pI: 5.41 (sequence calculation)
Cloning: gene gad, cloning from germinated faba bean, DNA and amino acid sequence determination and analysis, sequence comparisons
Purification: native enzyme 32fold by ammonium sulfate fractionation, gel filtration, and anion exchange chromatography
Names used: GAD

Ilg, T.; Berger, M.; Noack, S.; Rohwer, A.; Gassel, M. Glutamate decarboxylase of the parasitic arthropods Ctenocephalides felis and Rhipicephalus microplus: gene identification, cloning, expression, assay development, identification of inhibitors by high throughput screening and comparison with the orthologs (2013), Insect Biochem. Mol. Biol., 43, 162-177.
Organisms: Ctenocephalides felis, Drosophila melanogaster, Mus musculus, Rhipicephalus microplus
Protein: gad (K7WYY0) (gene gad) [Ctenocephalides felis]; Gad1 (P20228) (gene gad) [Drosophila melanogaster]; Gad1 (P48318), Gad2 (P48320) (Gad1 (P48318): isozyme Gad67; gene gad67 encoding isozyme Gad67; Gad2 (P48320): isozyme Gad65; gene gad65 encoding isozyme Gad65) [Mus musculus]; gad (K7XPX5) (gene gad) [Rhipicephalus microplus]
Natural substrates and products: L-glutamate -> 4-aminobutanoate + CO2 [Mus musculus, Ctenocephalides felis, Rhipicephalus microplus, Drosophila melanogaster]
Inhibitors (-): (4Z,7E)-N,N'-dihydroxy-2,2-dimethyl-5,6-dihydro-2H-benzimidazole-4,7-diimine [Ctenocephalides felis, Drosophila melanogaster, Mus musculus, Rhipicephalus microplus]; (5Z)-2-amino-5-(2-nitrobenzylidene)-1,3-thiazol-4(5H)-one [Ctenocephalides felis, Drosophila melanogaster, Mus musculus, Rhipicephalus microplus]; 1,4-dioxo-1,2,3,4-tetrahydronaphthalen-2-yl 2,3,4-tri-O-acetylpentopyranoside [Ctenocephalides felis, Drosophila melanogaster, Mus musculus, Rhipicephalus microplus]; 1-(2-nitrobenzyl)-1H-indole-3-carbaldehyde [Ctenocephalides felis, Drosophila melanogaster, Mus musculus, Rhipicephalus microplus]; 10H-indeno[2,1-e]tetrazolo[1,5-b][1,2,4]triazin-10-one [Ctenocephalides felis, Drosophila melanogaster, Mus musculus, Rhipicephalus microplus]; 2,4-bis[2-(4-hydroxyphenyl)propan-2-yl]phenol [Ctenocephalides felis, Drosophila melanogaster, Mus musculus, Rhipicephalus microplus]; 2-(benzylsulfanyl)-3-(morpholin-4-yl)-2,3-dihydronaphthalene-1,4-dione [Ctenocephalides felis, Drosophila melanogaster, Mus musculus, Rhipicephalus microplus]; 2-chloro-N-[5-([2-oxo-2-[(4-sulfamoylphenyl)amino]ethyl]sulfanyl)-1,3,4-thiadiazol-2-yl]acetamide [Ctenocephalides felis, Drosophila melanogaster, Mus musculus, Rhipicephalus microplus]; 2-hydroxy-2-(2-hydroxy-6-oxocyclohex-2-en-1-yl)-1H-indene-1,3(2H)-dione [Ctenocephalides felis, Drosophila melanogaster, Mus musculus, Rhipicephalus microplus]; 2-thioxo-3-[(E)-(3,3,5-trimethylcyclohexylidene)amino]-1,3-thiazolidin-4-one [Ctenocephalides felis, Drosophila melanogaster, Mus musculus, Rhipicephalus microplus]; 2-[(2-chloro-5-nitrobenzoyl)amino]-5-iodobenzoic acid [Ctenocephalides felis, Drosophila melanogaster, Mus musculus, Rhipicephalus microplus]; 2-[(3-formyl-1H-indol-1-yl)methyl]benzonitrile [Ctenocephalides felis, Drosophila melanogaster, Mus musculus, Rhipicephalus microplus]; 3,3'-(4H-1,2,4-triazole-3,5-diyl)bis(4-nitro-1,2,5-oxadiazole) [Ctenocephalides felis, Drosophila melanogaster, Mus musculus, Rhipicephalus microplus]; 3-[(2E)-2-[1-(3,4-dimethoxyphenyl)ethylidene]hydrazinyl]benzoic acid [Ctenocephalides felis, Drosophila melanogaster, Mus musculus, Rhipicephalus microplus]; 3-[(E)-(2,6-difluorobenzylidene)amino]-2-thioxo-1,3-thiazolidin-4-one [Ctenocephalides felis, Drosophila melanogaster, Mus musculus, Rhipicephalus microplus]; 3-[(E)-(4-methoxybenzylidene)amino]-2-thioxo-1,3-thiazolidin-4-one [Ctenocephalides felis, Drosophila melanogaster, Mus musculus, Rhipicephalus microplus]; 4,4'-(phenylmethanediyl)bis[2-(4-chlorophenyl)-5-methyl-2,4-dihydro-3H-pyrazol-3-one] [Ctenocephalides felis, Drosophila melanogaster, Mus musculus, Rhipicephalus microplus]; 4,4'-[(4-hydroxyphenyl)methanediyl]bis(2-heptyl-5-methyl-2,4-dihydro-3H-pyrazol-3-one) [Ctenocephalides felis, Drosophila melanogaster, Mus musculus, Rhipicephalus microplus]; 4-(morpholin-4-yl)naphthalene-1,2-dione [Ctenocephalides felis, Drosophila melanogaster, Mus musculus, Rhipicephalus microplus]; 4-(piperidin-1-yl)naphthalene-1,2-dione [Ctenocephalides felis, Drosophila melanogaster, Mus musculus, Rhipicephalus microplus]; 4-nitro-1,6-dihydrobenzo[1,2-d:3,4-d']bis[1,2,3]triazole [Ctenocephalides felis, Drosophila melanogaster, Mus musculus, Rhipicephalus microplus]; 4-nitro-7-[[(1-phenyl-1H-tetrazol-5-yl)sulfanyl]methyl]-2,1,3-benzothiadiazole [Ctenocephalides felis, Drosophila melanogaster, Mus musculus, Rhipicephalus microplus]; 4-[(1,4-dioxo-1,2,3,4-tetrahydronaphthalen-2-yl)sulfanyl]butanoic acid [Ctenocephalides felis, Drosophila melanogaster, Mus musculus, Rhipicephalus microplus]; 5,6-dichloro-2,1,3-benzothiadiazole-4,7-diol [Ctenocephalides felis, Drosophila melanogaster, Mus musculus, Rhipicephalus microplus]; 5-[(E)-benzylideneamino]-6-[(2-hydroxyethyl)amino]pyrimidine-2,4(1H,3H)-dione [Ctenocephalides felis, Drosophila melanogaster, Mus musculus, Rhipicephalus microplus]; 5-[(E)-[[1-(2-chlorobenzyl)-1H-indol-3-yl]methylidene]amino]-1,3-dihydro-2H-benzimidazol-2-one [Ctenocephalides felis, Drosophila melanogaster, Mus musculus, Rhipicephalus microplus]
Inhibitors (-): 5-[[5-hydroxy-3-methyl-1-(4-methylphenyl)-1H-pyrazol-4-yl]methylidene]-1,3-diphenyl-2-thioxodihydropyrimidine-4,6(1H,5H)-dione [Ctenocephalides felis, Drosophila melanogaster, Mus musculus, Rhipicephalus microplus]; 6,11-dioxo-5a,6,11,11a-tetrahydronaphtho[2',3':4,5][1,3]thiazolo[3,2-a]pyridin-12-ium [Ctenocephalides felis, Drosophila melanogaster, Mus musculus, Rhipicephalus microplus]; 9H-indeno[1,2-b][1,2,5]oxadiazolo[3,4-e]pyrazin-9-one [Ctenocephalides felis, Drosophila melanogaster, Mus musculus, Rhipicephalus microplus]; biphenyl-3,3'-dicarbaldehyde [Ctenocephalides felis, Drosophila melanogaster, Mus musculus, Rhipicephalus microplus]; carboxymethoxylamine [Ctenocephalides felis, Drosophila melanogaster, Mus musculus, Rhipicephalus microplus]; methyl 2-amino-3-oxo-3H-phenothiazine-1-carboxylate [Ctenocephalides felis, Drosophila melanogaster, Mus musculus, Rhipicephalus microplus]; methyl 2-[[(2-methylimidazo[1,2-a]pyridin-3-yl)carbonyl]amino]benzoate [Ctenocephalides felis, Drosophila melanogaster, Mus musculus, Rhipicephalus microplus]; inhibitor screening, overview [Ctenocephalides felis, Drosophila melanogaster, Rhipicephalus microplus]; inhibitor screening, overview; inhibitor screening, overview [Mus musculus]; N-(2-hydroxy-1,3-dioxo-2,3-dihydro-1H-inden-2-yl)benzamide [Ctenocephalides felis, Drosophila melanogaster, Mus musculus, Rhipicephalus microplus]; N-[4,7-dioxo-6-(phenylamino)-4,7-dihydro-2,1,3-benzoxadiazol-5-yl]acetamide [Ctenocephalides felis, Drosophila melanogaster, Mus musculus, Rhipicephalus microplus]; N-[4,7-dioxo-6-(piperidin-1-yl)-4,7-dihydro-2,1,3-benzoxadiazol-5-yl]acetamide [Ctenocephalides felis, Drosophila melanogaster, Mus musculus, Rhipicephalus microplus]; naphtho[2',3':4,5]imidazo[1,2-a]pyridine-6,11-dione [Ctenocephalides felis, Drosophila melanogaster, Mus musculus, Rhipicephalus microplus]; [(1,3-dioxo-1,3-dihydro-2H-isoindol-2-yl)oxy]acetic acid [Ctenocephalides felis, Drosophila melanogaster, Mus musculus, Rhipicephalus microplus]